Organism: Homo sapiens
Source: CORUM
Cell line: in vitro
Purification: cosedimentation
Reference: PMID 21106533

Subunits (5):
- WDR5 (WD repeat domain 5): WD repeat-containing protein 5
- KMT2A (lysine methyltransferase 2A): Histone-lysine N-methyltransferase 2A
- ASH2L (ASH2 like, histone lysine methyltransferase complex subunit): Set1/Ash2 histone methyltransferase complex subunit ASH2
- DPY30 (dpy-30 histone methyltransferase complex regulatory subunit): Protein dpy-30 homolog
- RBBP5 (RB binding protein 5, histone lysine methyltransferase complex subunit): Retinoblastoma-binding protein 5

Complex: ASH2L-DPY30-KMT2A-RBBP5-WDR5 complex
Nucleosomal histone H3 methylation is observed only when the assays are conducted with a fully assembled MLL1 core complex containing a stoichiometric equivalent of MLL1 and WRAD that catalyzes H3K4 mono- and dimethylation under the applied assay conditions.
Synonyms: MWRAD complex
Functions: histone H3K4 monomethyltransferase activity; histone H3K4 dimethyltransferase activity
